Ep300: innate immunity interactions
Curated in InnateDB. Organism: Mus musculus.

Ep300 physically associates with Alpl promoter (physical association; Alpl DNA). chromatin immunoprecipitation assay, fibroblast, embryonic fibroblast cell line, PMID 22270475
Ep300 physically associates with Il17a promoter (physical association; Il17a DNA). chromatin immunoprecipitation assay, T-helper 17 cell, spleen, PMID 24486067
Ep300 physically associates with Il17f promoter (physical association; Il17f DNA). chromatin immunoprecipitation assay, T-helper 17 cell, spleen, PMID 24486067
Ep300 physically associates with Trac enhancer (physical association; Trac DNA). chromatin immunoprecipitation assay, thymocyte, PMID 19596981